Organism: Homo sapiens
Source: DIANA-TarBase

Experimentally supported targets (22):
AHI1 ALG11 BCOR CPB1 FAM114A1 INTU KLHDC1 LARS1 NR1D2 PDGFC PKN2 PPM1A RASSF8 RCOR1 SCYL2 TDP2 USP10 USP54 VDAC1 WASHC4 XPO1 ZNF33A

microRNA: hsa-miR-195-3p
